Retinaldehyde
organism not stated, Comparative Toxicogenomics Database, MeSH D012172

Retinaldehyde binds to protein:
- RBP3, RLBP1 (PMID 16968212)
- RHO (PMID 15194703)

Interactions in context:
- ADH1 protein results in increased chemical synthesis of Retinaldehyde (PMID 17473173)
- ADH4 protein results in increased chemical synthesis of Retinaldehyde (PMID 17473173)
- ADH7 protein results in increased chemical synthesis of Retinaldehyde (PMID 17473173)
- AKR1B1 protein results in increased metabolism of Retinaldehyde metabolite (PMID 23220004)
- AKR1B10 protein results in increased metabolism of Retinaldehyde metabolite (PMID 23220004)
- ALDH1A1 protein results in increased oxidation of Retinaldehyde (PMID 17473173)
- ALDH1A2 protein results in increased metabolism of Retinaldehyde (PMID 16982809)
- ALDH1A2 protein results in increased oxidation of Retinaldehyde (PMID 17473173)
- ALDH1A3 protein results in increased oxidation of Retinaldehyde (PMID 17473173)
- BCO1 protein results in increased chemical synthesis of Retinaldehyde (PMID 16711651)
- DHRS3 protein results in increased reduction of Retinaldehyde (PMID 16982809)
- PTGDS protein binds to Retinaldehyde (PMID 22043816)
- Zinc affects the reaction [Retinaldehyde binds to RHO protein] (PMID 15194703)
